Relations of Homo sapiens GDF2 in Comparative Toxicogenomics Database, through Pathway Commons
Pathway Commons computed the links between genes from records about chemicals. Many just mean that two genes share a chemical or a treatment in the cited papers.

GDF2 changes the state of SMAD1 [PMID 9748228, 9920917, 17068149, 17311849, 19592636]; SMAD5 [PMID 9748228, 9920917, 17068149, 17311849, 19592636]; SMAD9 [PMID 9748228, 9920917, 17068149, 17311849, 19592636].
GDF2 is affected by 9-cis-retinoic acid [PMID 15982314]; Resveratrol [PMID 23557933]; all-trans-4-oxoretinoic acid [PMID 15982314]; all-trans-retinoic acid [PMID 15982314]; benzo[a]pyrene [PMID 27901495]; bisphenol A [PMID 31601247]; dorsomorphin [PMID 23936038]; doxorubicin [PMID 29803840]; fulvestrant [PMID 31601247]; isotretinoin [PMID 15982314]; lipopolysaccharide; ozone [PMID 35835166]; sunitinib [PMID 31533062]; triclosan [PMID 20507366, 30510588, 34523531]; valproic acid [PMID 29154799].